Automatic matches of the figure's words to Homo sapiens gene names (unchecked): IL18BP, IL18, IL37

Caption: Models depicting how IL-18BP and anti-IL-1R7 antibodies inhibit the IL-18 pathway.A, the model of how IL-18BP modulates the function of IL-18 or IL-37. B, the model of how anti-IL-1R7 regulates the function of IL-18 while leaving the IL-37 pathway intact. For simplicity, only the extracellular domains of the receptor complexes are shown.
Paper: A novel anti-human IL-1R7 antibody reduces IL-18-mediated inflammatory signaling. Suzhao Li, et al. J Biol Chem. 2021 Jan-Jun;296:100630. PMC8018910, F6
Pathway figure: Novel anti-human IL-1R7 antibody reduces IL-18-mediated inflammatory signaling
